52 reactions in ModelSEED biochemistry, ordered through shared intermediates.

1. 2 Acetyl-CoA <=> CoA + Acetoacetyl-CoA
  Acetyl-CoA:acetyl-CoA C-acetyltransferase, rxn00178; EC 2.3.1.9; dG'0 5.7 +/- 0.6 kcal/mol (openTECR)
2. NAD + (S)-3-Hydroxybutyryl-CoA <=> NADH + H+ + Acetoacetyl-CoA
  (S)-3-Hydroxybutanoyl-CoA:NAD+ oxidoreductase, rxn01451; EC 1.1.1.211, 1.1.1.35; dG'0 2.1 +/- 1.7 kcal/mol (openTECR)
3. ATP + CoA + Glutarate <=> ADP + Phosphate + Glutaryl-CoA
  Glutarate:CoA ligase (ADP-forming), rxn01730; EC 6.2.1.6; dG'0 -0.3 +/- 1.5 kcal/mol (dGPredictor)
4. NAD + Hexadecanol <=> NADH + H+ + Hexadecanal
  Hexadecanol:NAD+ oxidoreductase, rxn01781; EC 1.1.1.164, 1.1.1.192; dG'0 6.9 +/- 0.3 kcal/mol (eQuilibrator)
5. H2O + NAD + Hexadecanal => NADH + 2 H+ + Palmitate
  Palmitaldehyde:NAD+ oxidoreductase, rxn01247; EC 1.2.1.48
6. ATP + CoA + Palmitate <=> PPi + AMP + Palmitoyl-CoA
  Palmitate:CoA ligase (AMP-forming), rxn00947; EC 6.2.1.3; dG'0 -3.2 +/- 1.6 kcal/mol (dGPredictor)
7. Palmitoyl-CoA + Carnitine <=> CoA + L-Palmitoylcarnitine
  Palmitoyl-CoA:L-carnitine O-palmitoyltransferase, rxn01409; EC 2.3.1.21; dG'0 0.4 +/- 0.0 kcal/mol (openTECR)
8. (S)-3-Hydroxybutyryl-CoA <=> H2O + Crotonyl-CoA
  (S)-3-Hydroxybutanoyl-CoA hydro-lyase, rxn02167; EC 4.2.1.-, 4.2.1.17, 4.2.1.55; dG'0 0.8 +/- 0.3 kcal/mol (openTECR)
9. Crotonyl-CoA + FADH2 => FAD + Butyryl-CoA
  Butanoyl-CoA:oxygen 2-oxidoreductase, rxn00872; EC 1.3.3.6, 1.3.8.1, 1.3.99.-, 1.3.99.2, 1.3.99.3
10. Acetyl-CoA + Butyryl-CoA <=> CoA + 3-Oxohexanoyl-CoA
  butanoyl-CoA:acetyl-CoA C-butanoyltransferase, rxn00874; EC 2.3.1.16, 2.3.1.9; dG'0 7.2 +/- 0.5 kcal/mol (eQuilibrator)
11. NAD + (S)-Hydroxyhexanoyl-CoA <=> NADH + H+ + 3-Oxohexanoyl-CoA
  (S)-hydroxyhexanoyl-CoA:NAD+ oxidoreductase, rxn03249; EC 1.1.1.211, 1.1.1.35; dG'0 2.9 +/- 1.8 kcal/mol (openTECR)
12. (S)-3-Hydroxybutyryl-CoA <=> (R)-3-Hydroxybutanoyl-CoA
  (S)-3-Hydroxybutanoyl-CoA 3-epimerase, rxn02345; EC 5.1.2.3; dG'0 -2.9 +/- 2.0 kcal/mol (dGPredictor)
13. (S)-3-Hydroxydodecanoyl-CoA <=> H2O + (2E)-Dodecenoyl-CoA
  (S)-3-Hydroxydodecanoyl-CoA hydro-lyase, rxn02911; EC 4.2.1.17, 4.2.1.74; dG'0 0.6 +/- 0.4 kcal/mol (eQuilibrator)
14. FADH2 + (2E)-Dodecenoyl-CoA => FAD + Lauroyl-CoA
  Lauroyl-CoA:(acceptor) 2,3-oxidoreductase, rxn02720; EC 1.3.3.6, 1.3.99.-, 1.3.99.13, 1.3.99.3
15. Acetyl-CoA + Lauroyl-CoA <=> CoA + 3-Oxotetradecanoyl-CoA
  Lauroyl-CoA:acetyl-CoA C-acyltransferase, rxn06510; EC 2.3.1.16; dG'0 7.4 +/- 0.4 kcal/mol (eQuilibrator)
16. NAD + (S)-3-Hydroxytetradecanoyl-CoA <=> NADH + H+ + 3-Oxotetradecanoyl-CoA
  (S)-3-Hydroxytetradecanoyl-CoA:NAD+ oxidoreductase, rxn06777; EC 1.1.1.211, 1.1.1.35; dG'0 6.4 +/- 0.3 kcal/mol (eQuilibrator)
17. NAD + (S)-3-Hydroxyhexadecanoyl-CoA <=> NADH + H+ + 3-Oxopalmitoyl-CoA
  (S)-3-Hydroxyhexadecanoyl-CoA:NAD+ oxidoreductase, rxn03239; EC 1.1.1.211, 1.1.1.35; dG'0 6.4 +/- 0.3 kcal/mol (eQuilibrator)
18. Acetyl-CoA + Myristoyl-CoA <=> CoA + 3-Oxopalmitoyl-CoA
  myristoyl-CoA:acetylCoA C-myristoyltransferase, rxn02804; EC 2.3.1.155, 2.3.1.16; dG'0 7.4 +/- 0.4 kcal/mol (eQuilibrator)
19. (S)-3-Hydroxyhexadecanoyl-CoA <=> H2O + (2E)-Hexadecenoyl-CoA
  (S)-3-Hydroxyhexadecanoyl-CoA hydro-lyase, rxn03240; EC 4.2.1.17, 4.2.1.74; dG'0 0.6 +/- 0.4 kcal/mol (eQuilibrator)
20. FADH2 + (2E)-Hexadecenoyl-CoA => FAD + Palmitoyl-CoA
  Palmitoyl-CoA:oxygen 2-oxidoreductase, rxn00946; EC 1.3.3.6, 1.3.8.9, 1.3.99.-, 1.3.99.13, 1.3.99.3
21. (S)-3-Hydroxytetradecanoyl-CoA <=> H2O + (2E)-Tetradecenoyl-CoA
  (S)-3-Hydroxytetradecanoyl-CoA hydro-lyase, rxn03241; EC 4.2.1.17, 4.2.1.74; dG'0 0.6 +/- 0.4 kcal/mol (eQuilibrator)
22. FADH2 + (2E)-Tetradecenoyl-CoA => FAD + Myristoyl-CoA
  Tetradecanoyl-CoA:(acceptor) 2,3-oxidoreductase, rxn02803; EC 1.3.3.6, 1.3.99.-, 1.3.99.13, 1.3.99.3
23. NAD + (S)-3-Hydroxydodecanoyl-CoA <=> NADH + H+ + 3-Oxododecanoyl-CoA
  (S)-3-hydroxydodecanoyl-CoA:NAD+ oxidoreductase, rxn03242; EC 1.1.1.211, 1.1.1.35; dG'0 6.4 +/- 0.3 kcal/mol (eQuilibrator)
24. Acetyl-CoA + Decanoyl-CoA <=> CoA + 3-Oxododecanoyl-CoA
  Decanoyl-CoA:acetyl-CoA C-acyltransferase, rxn03243; EC 2.3.1.16; dG'0 7.4 +/- 0.4 kcal/mol (eQuilibrator)
25. NAD + (S)-Hydroxydecanoyl-CoA <=> NADH + H+ + 3-Oxodecanoyl-CoA
  (S)-hydroxydecanoyl-CoA:NAD+ oxidoreductase, rxn03244; EC 1.1.1.211, 1.1.1.35; dG'0 6.4 +/- 0.3 kcal/mol (eQuilibrator)
26. Acetyl-CoA + Octanoyl-CoA <=> CoA + 3-Oxodecanoyl-CoA
  Octanoyl-CoA:acetyl-CoA C-acyltransferase, rxn02680; EC 2.3.1.16; dG'0 7.4 +/- 0.4 kcal/mol (eQuilibrator)
27. (S)-Hydroxydecanoyl-CoA <=> H2O + (2E)-Decenoyl-CoA
  (S)-Hydroxydecanoyl-CoA hydro-lyase, rxn03245; EC 4.2.1.17, 4.2.1.74; dG'0 0.6 +/- 0.4 kcal/mol (eQuilibrator)
28. FADH2 + (2E)-Decenoyl-CoA => FAD + Decanoyl-CoA
  Decanoyl-CoA:(acceptor) 2,3-oxidoreductase, rxn03253; EC 1.3.3.6, 1.3.99.-, 1.3.99.13, 1.3.99.3
29. NAD + (S)-Hydroxyoctanoyl-CoA <=> NADH + H+ + 3-Oxooctanoyl-CoA
  (S)-hydroxyoctanoyl-CoA:NAD+ oxidoreductase, rxn03246; EC 1.1.1.211, 1.1.1.35; dG'0 6.4 +/- 0.3 kcal/mol (eQuilibrator)
30. Acetyl-CoA + Hexanoyl-CoA <=> CoA + 3-Oxooctanoyl-CoA
  Hexanoyl-CoA:acetyl-CoA C-acyltransferase, rxn03248; EC 2.3.1.16; dG'0 7.4 +/- 0.4 kcal/mol (eQuilibrator)
31. (S)-Hydroxyoctanoyl-CoA <=> H2O + (2E)-Octenoyl-CoA
  (S)-Hydroxyoctanoyl-CoA hydro-lyase, rxn03247; EC 4.2.1.17, 4.2.1.74; dG'0 0.6 +/- 0.4 kcal/mol (eQuilibrator)
32. FADH2 + (2E)-Octenoyl-CoA => FAD + Octanoyl-CoA
  Octanoyl-CoA:oxygen 2-oxidoreductase, rxn02679; EC 1.3.3.6, 1.3.99.-, 1.3.99.13, 1.3.99.3
33. (S)-Hydroxyhexanoyl-CoA <=> H2O + (2E)-Hexenoyl-CoA
  (S)-Hydroxyhexanoyl-CoA hydro-lyase, rxn03250; EC 4.2.1.-, 4.2.1.17, 4.2.1.74; dG'0 0.2 +/- 0.0 kcal/mol (openTECR)
34. FADH2 + (2E)-Hexenoyl-CoA => FAD + Hexanoyl-CoA
  Hexanoyl-CoA:(acceptor) 2,3-oxidoreductase, rxn03251; EC 1.3.3.6, 1.3.8.1, 1.3.99.-, 1.3.99.13, 1.3.99.3
35. cis,cis-3,6-Dodecadienoyl-CoA <=> trans,cis-Lauro-2,6-dienoyl-CoA
  cis,cis-3,6-Dodecadienoyl-CoA delta3-cis-delta2-trans-isomerase, rxn03254; EC 5.3.3.8; dG'0 0.0 +/- 0.0 kcal/mol (eQuilibrator)
36. ATP + Higher fatty acid + ACP <=> PPi + AMP + H+ + Acyl-[acyl-carrier protein]
  Long-chain-fatty-acid:[acyl-carrier-protein] ligase (AMP-forming), rxn05996; EC 6.2.1.20
37. NAD + Reduced rubredoxin <=> NADH + H+ + Oxidized rubredoxin
  rubredoxin:NAD+ oxidoreductase, rxn06071; EC 1.18.1.1, 1.18.1.3, 1.18.1.4
38. NADP + Reduced rubredoxin <=> NADPH + H+ + Oxidized rubredoxin
  Reduced rubredoxin:NADP+ oxidoreductase, rxn06072; EC 1.18.1.4
39. O2 + Reduced rubredoxin + RH <=> H2O + 1-Alcohol + Oxidized rubredoxin
  Alkane,reduced-rubredoxin:oxygen 1-oxidoreductase, rxn06148; EC 1.14.15.3
40. NAD + 1-Alcohol <=> NADH + H+ + RCHO
  primary_alcohol:NAD+ oxidoreductase, rxn05871; EC 1.1.1.1, 1.1.1.71
41. H2O + NAD + RCHO <=> NADH + H+ + Fatty acid
  Aldehyde:NAD+ oxidoreductase, rxn15053; EC 1.2.1.3, 1.2.1.5
42. O2 + Reduced rubredoxin + Fatty acid <=> H2O + Oxidized rubredoxin + omega-Hydroxy fatty acid
  Fatty acid,reduced rubredoxin:oxygen oxidoreductase (omega-hydroxylating), rxn39289
43. O2 + Carboxylic acid + Reduced flavoprotein <=> H2O + Oxidized flavoprotein + alpha-Hydroxy fatty acid
  Fatty acid,reduced-flaboprotein:oxygen oxidoreductase (RH-hydroxylating or -epoxidizing), rxn06596; EC 1.14.14.1
44. O2 + Carboxylic acid + Reduced rubredoxin <=> H2O + Oxidized rubredoxin + omega-Hydroxy fatty acid
  Fatty acid,reduced rubredoxin:oxygen oxidoreductase (omega-hydroxylating), rxn14197; EC 1.14.15.3
45. O2 + Carboxylic acid + Reduced flavoprotein <=> H2O + Oxidized flavoprotein + omega-Hydroxy fatty acid
  Fatty acid,reduced-flavoprotein:oxygen oxidoreductase (omega-hydroxylating), rxn14317; EC 1.14.15.3
46. NAD + 2 Reduced rubredoxin <=> NADH + H+ + 2 Oxidized rubredoxin
  rubredoxin:NAD+ oxidoreductase, rxn39316
47. NADP + 2 Reduced rubredoxin <=> NADPH + H+ + 2 Oxidized rubredoxin
  Reduced rubredoxin:NADP+ oxidoreductase, rxn39317
48. CO2 + Crotonyl-CoA + FADH2 => FAD + H+ + Glutaryl-CoA
  Glutaryl-CoA:(acceptor) 2,3-oxidoreductase (decarboxylating), rxn01802; EC 1.3.99.7
49. 1-Alcohol + A <=> AH2 + RCHO
  primary alcohol:acceptor oxidoreductase, rxn05884; EC 1.1.99.20
50. H2O + A + RCHO <=> AH2 + Fatty acid
  aldehyde:acceptor oxidoreductase, rxn15054; EC 1.2.99.3, 1.2.99.6, 1.2.99.7
51. O2 + Reduced flavoprotein + Fatty acid <=> H2O + Oxidized flavoprotein + omega-Hydroxy fatty acid
  Fatty acid,reduced-flavoprotein:oxygen oxidoreductase (omega-hydroxylating), rxn39290
52. O2 + Reduced flavoprotein + Fatty acid <=> H2O + Oxidized flavoprotein + alpha-Hydroxy fatty acid
  Fatty acid,reduced-flaboprotein:oxygen oxidoreductase (RH-hydroxylating or -epoxidizing), rxn39445

Name of this KEGG pathway: Fatty acid degradation